beta-alanine biosynthesis IV
GO-CAM causal activity model. Organism: Saccharomyces cerevisiae S288C.

Activities in causal order:
1. N(1)-acetylpolyamine oxidase activity, enabled by FMS1 [automatically integrated combinatorial: GO_REF:0000123]
   water + dioxygen + spermine(4+) => hydrogen peroxide + spermidine(3+) + 3-ammoniopropanal [GO_REF:0000123]
   occurs in: cytosol [GO_REF:0000123]
   part of: beta-alanine biosynthetic process [GO_REF:0000123]
   provides input for step 3 (ALD2 aldehyde dehydrogenase (NAD+) activity) [automatically integrated combinatorial: GO_REF:0000123]; step 2 (ALD3 aldehyde dehydrogenase (NAD+) activity) [automatically integrated combinatorial: GO_REF:0000123]
2. aldehyde dehydrogenase (NAD+) activity, enabled by ALD3 [automatically integrated combinatorial: GO_REF:0000123]
   3-ammoniopropanal + NAD(1-) + water => beta-alanine zwitterion + NADH(2-) [GO_REF:0000123]
   occurs in: cytosol [GO_REF:0000123]
   part of: beta-alanine biosynthetic process [GO_REF:0000123]
3. aldehyde dehydrogenase (NAD+) activity, enabled by ALD2 [automatically integrated combinatorial: GO_REF:0000123]
   water + NAD(1-) + 3-ammoniopropanal => NADH(2-) + beta-alanine zwitterion [GO_REF:0000123]
   occurs in: cytosol [GO_REF:0000123]
   part of: beta-alanine biosynthetic process [GO_REF:0000123]

Gene products: ALD2, ALD3, FMS1